(5Z,8Z,11Z,14Z,17Z)-eicosapentaenoate + O2 = (11R)-hydroperoxy-(5Z,8Z,12E,14Z,17Z)-eicosapentaenoate
Rhea reaction RHEA:89571

Left side:
- (5Z,8Z,11Z,14Z,17Z)-eicosapentaenoate [all-cis-5,8,11,14,17-icosapentaenoate]: CHEBI:58562; formula C20H29O2, charge -1; SMILES CC/C=C\C/C=C\C/C=C\C/C=C\C/C=C\CCCC(=O)[O-]
- O2 [dioxygen]: CHEBI:15379; formula O2, charge 0; SMILES O=O
Right side:
- (11R)-hydroperoxy-(5Z,8Z,12E,14Z,17Z)-eicosapentaenoate [11(R)-HPEPE(1−)]: CHEBI:747868; formula C20H29O4, charge -1
Status: approved, chemically balanced.

Literature: PMID:26438098
